An enzyme

## Reaction
* D-arginine + acceptor + H2O = 5-guanidino-2-oxopentanoate + NH3 + reduced acceptor (overall reaction)
* (1a) D-arginine + acceptor = iminoarginine + reduced acceptor
* (1b) iminoarginine + H2O = 5-guanidino-2-oxopentanoate + NH3 (spontaneous)

## Reactions in KEGG
* alpha-Amino acid + H2O + Acceptor <=> 2-Oxo acid + Ammonia + Reduced acceptor (R01342)
* D-Amino acid + H2O + Acceptor <=> 2-Oxo acid + Ammonia + Reduced acceptor (R07166)
* D-Arginine + Acceptor + H2O <=> 5-Guanidino-2-oxopentanoate + Ammonia + Reduced acceptor (R11018)
* D-Arginine + Acceptor <=> Iminoarginine + Reduced acceptor (R11016)
* Iminoarginine + H2O <=> 5-Guanidino-2-oxopentanoate + Ammonia (R11017)

## Substrates
* D-arginine; acceptor; H2O; iminoarginine

## Products
* 5-guanidino-2-oxopentanoate; NH3; reduced acceptor; iminoarginine

## Pathways
* D-Amino acid metabolism (map00470)
* Metabolic pathways (map01100)

The enzyme described above: D-arginine dehydrogenase
EC 1.4.99.6
Class: Oxidoreductases > Acting on the CH-NH2 group of donors > With unknown physiological acceptors
Systematic name: D-arginine:acceptor oxidoreductase (deaminating)
Also called: D-amino-acid:(acceptor) oxidoreductase (deaminating); D-amino-acid dehydrogenase; D-amino-acid:acceptor oxidoreductase (deaminating)

## Comment
* Contains a non-covalent FAD cofactor. The enzyme, which has been isolated from the bacterium Pseudomonas aeruginosa PAO1, forms with EC 1.4.1.25, L-arginine dehydrogenase, a two-enzyme complex involved in the racemization of D- and L-arginine. The enzyme has a broad substrate range and can act on most D-amino acids with the exception of D-glutamate and D-aspartate. However, activity is maximal with D-arginine and D-lysine. Not active on glycine.

## Orthologs
* D-arginine dehydrogenase (dauA, K19746)

## History
* EC 1.4.99.6 created 1972 as EC 1.4.99.1, transferred 2015 to EC 1.4.99.6, modified 2017

## References
* Tsukada K. D-amino acid dehydrogenases of Pseudomonas fluorescens. J Biol Chem 241:4522-8 (1966) PMID:5925166
* Li C and Lu CD. Arginine racemization by coupled catabolic and anabolic dehydrogenases. Proc Natl Acad Sci U S A 106:906-11 (2009) PMID:19139398
* Fu G et al. Conformational changes and substrate recognition in Pseudomonas aeruginosa D-arginine dehydrogenase. Biochemistry 49:8535-45 (2010) PMID:20809650
* Yuan H et al. Steady-state kinetic mechanism and reductive half-reaction of D-arginine dehydrogenase from Pseudomonas aeruginosa. Biochemistry 49:9542-50 (2010) PMID:20932054
* Fu G et al. Atomic-resolution structure of an N5 flavin adduct in D-arginine dehydrogenase. Biochemistry 50:6292-4 (2011) PMID:21707047
* Yuan H et al. Insights on the mechanism of amine oxidation catalyzed by D-arginine dehydrogenase through pH and kinetic isotope effects. J Am Chem Soc 133:18957-65 (2011) PMID:21999550
